Ier2 (MGI:MGI:104815)
Organism: Mus musculus
Type: Gene Ontology causal activity model

Other statements:
- Ier2 (located in cytoplasm) [direct assay: PMID 2247083]